CSF1: innate immunity interactions
Curated in InnateDB. Organism: Homo sapiens.

- ABL1 interacts with CSF1 (transcriptional regulation; CSF1 dna). chromatin immunoprecipitation assays, T cell, T-lymphocyte cell line, PMID 18619508
- GAPDH interacts with CSF1 (translational regulation; CSF1 rna). electrophoretic mobility shift assay, epithelial cell, ovary cancer cell line, PMID 15867372